Pathway figure: New Amino Acid Schiff Bases as Anticancer Agents via Potential Mitochondrial Complex I-Associated Hexokinase Inhibition and Targeting AMP-Protein Kinases/mTOR Signaling Pathway
Paper: New Amino Acid Schiff Bases as Anticancer Agents via Potential Mitochondrial Complex I-Associated Hexokinase Inhibition and Targeting AMP-Protein Kinases/mTOR Signaling Pathway. Ahmed A. Noser, et al. Molecules. 2021 Sep;26(17):5332. PMC8434356, SF3

Caption: The synthesis pathway of compounds 12–20.
